Organism: Homo sapiens
Source: CORUM
Cell line: liver
Purification: affinity chromatography technology; molecular sieving; ion exchange chromatography
Reference: PMID 6342668

Subunits (2):
- ADH1B (alcohol dehydrogenase 1B (class I), beta polypeptide): All-trans-retinol dehydrogenase [NAD(+)] ADH1B
- ADH1A (alcohol dehydrogenase 1A (class I), alpha polypeptide): Alcohol dehydrogenase 1A

Complex: ADH1A-ADH1B complex
The zinc-dependent medium chain alcohol dehydrogenases are cytosolic, dimeric isoenzymes that catalyze the NAD-(H)-dependent, reversible oxidation of alcohols to their corresponding aldehydes or ketones.
Functions: alcohol dehydrogenase (NAD+) activity
